Pathway figure: Genes from the first three categories of SFARI Gene database (“high confidence”, “strong candidate”, and “suggestive evidence”) interacting with three core elements (FMRP, mTOR, vitamin D) directly (179 genes) and due to secondary effects (43 genes)
Paper: The mTOR Signaling Pathway Activity and Vitamin D Availability Control the Expression of Most Autism Predisposition Genes. Ekaterina A. Trifonova, et al. Int J Mol Sci. 2019 Dec;20(24):6332. PMC6940974, F5

Caption: Genes from the first three categories of SFARI Gene database (“high confidence”, “strong candidate”, and “suggestive evidence”) interacting with three core elements (FMRP, mTOR, vitamin D) directly (179 genes) and due to secondary effects (43 genes). All secondarily affected genes are painted pink. The right legend shows the color of the node description. The left legend shows the interaction type colors between 43 secondary genes and genes from the original list.
